Drug: Flezurafenib (USAN/INN)
KEGG drug D13132

[Properties]
* Formula: C26H21FN4O3
* Exact mass: 456.1598
* Mol weight: 456.47

[Efficacy]
* Antineoplastic, pan-RAF inhibitor

[Targets]
* BRAF
* RAF1

[Pathways of the targets]
* MAPK signaling pathway (hsa04010)
* Ras signaling pathway (hsa04014)
* Chemokine signaling pathway (hsa04062)
* FoxO signaling pathway (hsa04068)
* Pathways in cancer (hsa05200)

[Classification]
* Target-based classification of drugs > Protein kinases > Serine/threonine kinases > TKL group > BRAF
* Target-based classification of drugs > Protein kinases > Serine/threonine kinases > TKL group > RAF1

[Cross-references]
* CAS: 2760321-00-2
* PubChem: 513757669
